Cell type-specific functions mediated by decorin via modulation of IGF-IR signaling
The matricellular functions of small leucine-rich proteoglycans (SLRPs). Rosetta Merline, et al. J Cell Commun Signal. 2009 Dec;3(3-4):323-335. PMC2778586, F1

Cell type-specific functions mediated by decorin via modulation of IGF-IR signaling. Decorin binds and induces phosphorylation of the insulin-like growth factor-I (IGF-I) receptor, causing downstream activation of phosphoinositide-3 kinase (PI3K) and the Akt/protein kinase B (Akt/PKB) pathway. In endothelial and renal tubular epithelial cells this signaling cascade leads to an inhibition of apoptosis, whereas in renal fibroblasts signaling through mammalian target of rapamycin (mTOR) and p70S6 Kinase (p70S6K) leads to increased translation and synthesis of fibrillin-1. These pathways demonstrate the intricate regulatory mechanisms whereby decorin modulates IGF-IR signaling in a cell type-specific manner, thereby giving rise to different biological outcomes

Automatic matches of the figure's words to Homo sapiens gene names (unchecked): MED17, SF1
